Dsc1 (MGI:MGI:109173)
GO-CAM causal activity model. Organism: Mus musculus.

Annotated activities:
- Dsc1 has protein binding; input Pkp1 [physical interaction: PMID 14673151]
- Dsc1 has protein binding; input Jup [physical interaction: PMID 14673151]
Other statements:
- Dsc1 (located in desmosome) [direct assay: PMID 14673151]